Pathway figure: Multiplatform analysis workflow for data acquisition and two sample extraction protocols performed for lipidic and methanolic extracts, respectively
Paper: Multiplatform Metabolomics:
Enhancing the Severity
Risk Prognosis of SARS-CoV-2 Infection. Vinicius
S. Lima, et al. ACS Omega. 2024 Nov 19;9(46). PMC11579725, F1
Candidate Homo sapiens genes, from OCR of the figure and alias matching: KRT6B, KRT17, PCSK2, PKD2, CBX4, PC, KRT16, PCSK1, ENPP1, PKD1, TPD52

Caption: Multiplatform analysis workflow for data acquisition and two sample extraction protocols performed for lipidic and methanolic extracts, respectively. The extracts were analyzed using two different analytical approaches: LC-HRMS for the methanolic extract and MALDI-MS for the lipidic extract. Initially, the data were analyzed separately and combined to build a single statistical model. Finally, the most critical metabolites were annotated, identified, and submitted to a metabolic pathway analysis. Created in BioRender. Carrilho, E. (2023) BioRender.com/e20g315
